Type: peptide

Targets:
1. Fc fragment of IgE receptor Ia [FCER1A] (agonist, binding, selective; pKd 10.0; human)
2. Fc fragment of IgE receptor II [FCER2] (agonist, binding, selective; pKd 7.0; human)

Ligand: IgE heavy chain